3-O-beta-D-glucopyranosylstigmasterol (cpd23019) in ModelSEED biochemistry

formula C35H58O6, charge 0, mass 574.0; SMILES CC[C@H](/C=C/[C@@H](C)[C@H]1CC[C@H]2[C@@H]3CC=C4C[C@@H](O[C@@H]5O[C@H](CO)[C@@H](O)[C@H](O)[C@H]5O)CC[C@]4(C)[C@H]3CC[C@]12C)C(C)C; InChIKey VWDLOXMZIGUBKM-AUGXRQBFSA-N

Synonyms: (3beta,22E)-stigmasta-5,22-dien-3-yl beta-D-glucopyranoside; stigma-5,22-dien-3-beta-D-glucopyranoside; stigmasterol 3-O-beta-D-glucopyranoside; stigmasterol 3-O-beta-D-glucoside; stigmasteryl 3-beta-D-glucoside

MetaCyc CPD-11606; ChEBI 68383

Formed in:
- Stigmasterol + UDP-GLUCOSE <=> UDP + H+ + 3-O-beta-D-glucopyranosylstigmasterol (rxn22412, EC 2.4.1.173)
- UDP-glucose + Stigmasterol <=> UDP + H+ + 3-O-beta-D-glucopyranosylstigmasterol (rxn37107, EC 2.4.1.173)
Consumed in:
- H2O + 3-O-beta-D-glucopyranosylstigmasterol => D-Glucose + Stigmasterol (rxn55178)